Tricarboxylic acid (TCA) cycle, disrupted
Key event 2341, AOP-Wiki

Level of organisation: Molecular
Upstream events: Oligomerisation of dihydrolipoamide acetyltransferase (DLAT), increased; Iron-sulfur cluster assembly, impaired
Downstream events: Mitochondrial ATP production, decreased; Mitochondrial electron transport chain, disrupted

Part of:
- Increase of intracellular copper leading to cuproptosis via interference with energy metabolism (AOP 590, as key event)